BUB1 (Homo sapiens): relations recorded in PhosphoSitePlus

BUB1 controls phosphorylation of BUB3 [PMID 20057499]; CDC20 [PMID 15525512, 18420821, 18669648, 18995837, 19413330, 19664994 and 23 more]; H2AC11 [PMID 18669648, 20068231, 20929775, 21712546, 22071147, 22099307 and 12 more]; H2AC13 [PMID 18669648, 20068231, 20929775, 21712546, 22071147, 22099307 and 12 more]; H2AC15 [PMID 18669648, 20068231, 20929775, 21712546, 22071147, 22099307 and 12 more]; H2AC16 [PMID 18669648, 20068231, 20929775, 21712546, 22071147, 22099307 and 12 more]; H2AC17 [PMID 18669648, 20068231, 20929775, 21712546, 22071147, 22099307 and 12 more]; STAT3 [PMID 7543024, 9305919, 10521505, 10542198, 10660304, 10727406 and 182 more].
BUB1 has its phosphorylation controlled by ATM [PMID 17525332, 19369195, 22071147, 22099307, 22424773, 24728176 and 2 more]; CDK1 [PMID 16760428, 18669648, 18691976, 19690332, 20068231, 20097925 and 13 more].
BUB1 has its state changed by CDK1 [PMID 16760428, 18669648, 18691976, 19690332, 20068231, 20097925 and 15 more].